Regulation of meiosis I enabled by smc1b Drer
GO-CAM causal activity model. Organism: Danio rerio.
Gene products: smc1b

Activities:
1. activity of smc1b [mutant phenotype: PMID 34434933]
   is causally upstream of or within spermatogenesis [mutant phenotype: PMID 34434933]

2. activity of smc1b [mutant phenotype: PMID 34434933]
   is causally upstream of or within regulation of meiosis I [mutant phenotype: PMID 34434933]

3. activity of smc1b [mutant phenotype: PMID 34434933]
   is causally upstream of or within oogenesis [mutant phenotype: PMID 34434933]

4. activity of smc1b [mutant phenotype: PMID 34434933]
   is causally upstream of or within meiotic telomere clustering [mutant phenotype: PMID 34434933]
Other statements:
- molecular_function
- smc1b
- spermatogenesis